SynGO synapse annotation of Rps27a
GO-CAM causal activity model. Organism: Mus musculus.
Rationale: Suppl. Table S1 row 3511. Experimental description: "In-depth protein profiling of the postsynaptic density from mouse hippocampus using data-independent acquisition proteomics."
Gene products: Rps27a

Annotated activities:
1. activity of Rps27a [PMID 25211037]
   occurs in: synapse (part of hippocampal formation) [PMID 25211037]